DVU2394 regulon
Desulfovibrio vulgaris str. Miyazaki F, RegPrecise 3

Biological process: Energy metabolism
Regulator family: Fis
Regulator locus tag: DvMF_0332
Regulog: DVU2394 - Desulfovibrionales
Regulator type: Transcription factor
Size: 1 genes in 1 operons
Method: comparative genomics reconstruction; positions are relative to the first gene's start codon

Regulated operons:
- adh. Site: TGTAGCATTTCGACCCA at -311 (score 4.8). Genes: adh (DvMF_0321): Alcohol dehydrogenase (EC 1.1.1.1); Acetaldehyde dehydrogenase (EC 1.2.1.10).
